Relations of Homo sapiens ALPG in Recon X, through Pathway Commons
Pathway Commons derived these pairs by rule from the database's reactions. Any PMIDs belong to those reactions, and may not test the pair.

ALPG catalyses a step that follows the step catalysed by AACS [PMID 3741411, 6884990, 10884298, 12239217, 12543708, 12623130 and 1 more]; AANAT [PMID 3741411, 6884990, 8661026, 10884298, 12239217, 12543708 and 1 more]; ACAT2 [PMID 3741411, 6884990, 10884298, 12239217, 12543708, 15026425]; ACOT12 [PMID 3741411, 6109001, 6884990, 10884298, 12239217, 12543708 and 3 more]; ACOT6 [PMID 3741411, 6884990, 9153233, 10092594, 10578051, 10817395 and 10 more]; ACSL1 [PMID 3741411, 6884990, 10884298, 12239217, 12543708, 15026425 and 1 more]; ACSL3 [PMID 3741411, 6884990, 10884298, 12239217, 12543708, 15026425 and 1 more]; ACSL4 [PMID 3741411, 6884990, 10884298, 12239217, 12543708, 15026425 and 1 more]; AGPAT1 [PMID 3741411, 6884990, 10884298, 12239217, 12543708, 15026425]; AGPAT2 [PMID 3741411, 6884990, 10884298, 12239217, 12543708, 15026425]; AGPAT4 [PMID 3741411, 6884990, 10884298, 12239217, 12543708, 15026425]; AGPAT5 [PMID 3741411, 6884990, 10884298, 12239217, 12543708, 15026425]; ALDH1A3 [PMID 3741411, 6884990, 10884298, 12239217, 12543708, 12810727 and 1 more]; ALDH3A1 [PMID 3741411, 6884990, 10884298, 12239217, 12543708, 12810727 and 1 more]; ALDH3B1 [PMID 3741411, 6884990, 10884298, 12239217, 12543708, 12810727 and 1 more]; ALDH3B2 [PMID 3741411, 6884990, 10884298, 12239217, 12543708, 12810727 and 1 more]; ALDOB [PMID 2996495, 3042787, 6284103, 6298387, 6765112, 12626877]; ALDOC [PMID 2996495, 3042787, 6284103, 6298387, 6765112, 12626877]; BAAT [PMID 3741411, 6884990, 9153233, 10092594, 10578051, 10817395 and 11 more]; CFAP410 [PMID 340460, 2115809, 2923620, 3042787, 3338458, 8401296 and 6 more]; CHAT [PMID 3741411, 6884990, 10861222, 10884298, 12239217, 12543708 and 1 more]; CMAS [PMID 1964451, 2249689, 9689047, 10052592]; COASY [PMID 3741411, 6884990, 10884298, 12239217, 12543708, 15026425]; CPT1A [PMID 44, 1988962, 3741411, 3955080, 6884990, 7551818 and 36 more]; CPT1B [PMID 44, 1988962, 3741411, 3955080, 6884990, 7551818 and 36 more].
ALPG catalyses a step that follows the step catalysed by CPT1C [PMID 44, 1988962, 3741411, 3955080, 6884990, 7551818 and 36 more]; CPT2 [PMID 44, 1988962, 3741411, 3955080, 6884990, 7551818 and 36 more]; DGAT1 [PMID 3741411, 6884990, 10884298, 11481335, 12239217, 12543708 and 1 more]; DGAT2 [PMID 3741411, 6884990, 10884298, 11481335, 12239217, 12543708 and 1 more]; ELOVL4 [PMID 3741411, 6884990, 10884298, 11138005, 12239217, 12543708 and 2 more]; ENPP1 [PMID 3741411, 6884990, 10884298, 12239217, 12543708, 15026425]; FASN [PMID 2669958, 3741411, 6884990, 10884298, 11756679, 12239217 and 3 more]; GAD1 [PMID 3741411, 6884990, 10884298, 12239217, 12543708, 15026425]; GAD2 [PMID 3741411, 6884990, 10884298, 12239217, 12543708, 15026425]; GNPAT [PMID 3741411, 6884990, 9459311, 10884298, 12239217, 12543708 and 1 more]; GNPNAT1 [PMID 3741411, 6884990, 10884298, 12239217, 12543708, 15026425]; GPAT4 [PMID 3741411, 6884990, 10884298, 12239217, 12543708, 15026425]; GPD1 [PMID 3042787, 7772607, 11385633]; GPD2 [PMID 1924964, 2009071, 2884217, 3042787, 3741411, 6884990 and 8 more]; HIBCH [PMID 3741411, 6884990, 8824301, 10884298, 12239217, 12543708 and 1 more]; HMGCR [PMID 3741411, 6833883, 6884990, 10884298, 12239217, 12543708 and 3 more]; HMGCS1 [PMID 1358203, 3741411, 6884990, 10884298, 12239217, 12543708 and 1 more]; HMGCS2 [PMID 1358203, 3741411, 6884990, 10884298, 12239217, 12543708 and 1 more]; IDH1 [PMID 1735445, 1988962, 2355017, 3741411, 6361812, 6884990 and 5 more]; IDH2 [PMID 1735445, 1988962, 2355017, 3741411, 6361812, 6884990 and 5 more]; LEFTY1 [PMID 438652, 3741411, 6173037, 6884990, 10749848, 10884298 and 3 more]; MARK1 [PMID 340460, 2115809, 2923620, 3042787, 3338458, 8401296 and 6 more]; MOGAT1 [PMID 3741411, 6884990, 10884298, 12239217, 12543708, 15026425]; MOGAT2 [PMID 3741411, 6884990, 10884298, 12239217, 12543708, 15026425]; NUDT12 [PMID 3741411, 6884990, 10884298, 12239217, 12543708, 15026425].
ALPG catalyses a step that follows the step catalysed by PFKL [PMID 340460, 2115809, 2923620, 3042787, 3338458, 8401296 and 6 more]; PFKM [PMID 340460, 2115809, 2923620, 3042787, 3338458, 8401296 and 6 more]; PFKP [PMID 340460, 2115809, 2923620, 3042787, 3338458, 8401296 and 6 more]; PIGW [PMID 3741411, 6884990, 10884298, 12239217, 12543708, 14517336 and 1 more]; PNPO [PMID 2198022, 3042787, 4052378, 4084320, 6952783, 10214945]; PYCR1 [PMID 438652, 3741411, 6173037, 6884990, 10749848, 10884298 and 3 more]; PYCR2 [PMID 438652, 3741411, 6173037, 6884990, 10749848, 10884298 and 3 more]; PYCR3 [PMID 438652, 3741411, 6173037, 6884990, 10749848, 10884298 and 3 more]; QPRT [PMID 422125, 1577759, 1964451, 2249689, 4288894, 4803836 and 2 more]; RRM1 [PMID 1324004, 2206910, 3741411, 6884990, 10884298, 12239217 and 7 more]; RRM2 [PMID 1324004, 2206910, 3741411, 6884990, 10884298, 12239217 and 7 more]; RRM2B [PMID 1324004, 2206910, 3741411, 6884990, 10884298, 12239217 and 7 more]; SAT1 [PMID 3741411, 6884990, 10884298, 12239217, 12543708, 12803540 and 1 more]; SAT2 [PMID 3741411, 6884990, 10884298, 12239217, 12543708, 12803540 and 1 more]; SLC10A2 [PMID 3741411, 6469982, 6884990, 7592981, 8132774, 9109432 and 5 more]; SLC25A16 [PMID 3741411, 6884990, 10884298, 12239217, 12543708, 14598172 and 1 more]; SLC27A2 [PMID 3741411, 6884990, 10884298, 12239217, 12543708, 15026425]; SLC33A1 [PMID 3741411, 6884990, 10884298, 12239217, 12543708, 15026425]; SLC35A1 [PMID 1964451, 2249689, 9010752, 9644260, 10052592, 12759756]; SLC36A1 [PMID 3741411, 6884990, 10884298, 12239217, 12543708, 15026425 and 5 more]; SLC6A6 [PMID 1324004, 2206910, 3741411, 6884990, 8010975, 10884298 and 8 more]; SLC7A9 [PMID 3741411, 6884990, 10884298, 11076394, 11076396, 12239217 and 3 more]; SLCO1A2 [PMID 3741411, 6884990, 9007731, 9334206, 10884298, 12239217 and 3 more]; SLCO1B1 [PMID 3741411, 6884990, 9007731, 9334206, 10884298, 12239217 and 3 more]; SLCO4A1 [PMID 3741411, 6884990, 9007731, 9334206, 10884298, 12239217 and 3 more].
ALPG catalyses a step that follows the step catalysed by SOAT1 [PMID 3741411, 6884990, 8407899, 10884298, 12239217, 12543708 and 2 more]; SOAT2 [PMID 3741411, 6884990, 10884298, 12239217, 12543708, 15026425]; SPTLC1 [PMID 3741411, 6884990, 10884298, 12239217, 12543708, 15026425]; SPTLC2 [PMID 3741411, 6884990, 10884298, 12239217, 12543708, 15026425].
ALPG catalyses a step that precedes the step catalysed by AACS [PMID 3741411, 6884990, 10843999, 10884298, 12239217, 12543708 and 2 more]; ABCB11 [PMID 3741411, 6884990, 9738950, 9806540, 9813153, 10884298 and 3 more]; ACAT2 [PMID 3741411, 6884990, 10884298, 12239217, 12543708, 15026425]; ACLY [PMID 2295639, 3741411, 6884990, 10884298, 12239217, 12543708 and 1 more]; ACOT12 [PMID 238571, 2901103, 3741411, 6884990, 10843999, 10884298 and 4 more]; ACOT6 [PMID 3741411, 6884990, 9153233, 10092594, 10578051, 10817395 and 10 more]; ACSBG2 [PMID 3741411, 6884990, 10884298, 12239217, 12543708, 15026425 and 2 more]; ACSL1 [PMID 1531127, 3741411, 6884990, 10884298, 12239217, 12543708 and 2 more]; ACSL3 [PMID 1531127, 3741411, 6884990, 10884298, 12239217, 12543708 and 2 more]; ACSL4 [PMID 3741411, 6884990, 10884298, 12239217, 12543708, 15026425 and 1 more]; ACSL5 [PMID 1531127, 3741411, 6884990, 10884298, 12239217, 12543708 and 1 more]; ACSS2 [PMID 3741411, 6884990, 10843999, 10884298, 12239217, 12543708 and 2 more]; ALDH1A3 [PMID 3741411, 6884990, 10884298, 12239217, 12543708, 12810727 and 1 more]; ALDH3A1 [PMID 3741411, 6884990, 10884298, 12239217, 12543708, 12810727 and 1 more]; ALDH3B1 [PMID 3741411, 6884990, 10884298, 12239217, 12543708, 12810727 and 1 more]; ALDH3B2 [PMID 3741411, 6884990, 10884298, 12239217, 12543708, 12810727 and 1 more]; BAAT [PMID 3741411, 6884990, 9153233, 10092594, 10578051, 10817395 and 11 more]; CHAT [PMID 3741411, 6884990, 10861222, 10884298, 12239217, 12543708 and 1 more]; CPT1A [PMID 44, 3741411, 3955080, 6884990, 7551818, 7977144 and 34 more]; CPT1B [PMID 44, 3741411, 3955080, 6884990, 7551818, 7977144 and 34 more]; CPT1C [PMID 44, 3741411, 3955080, 6884990, 7551818, 7977144 and 34 more]; CPT2 [PMID 44, 3741411, 3955080, 6884990, 7551818, 7977144 and 34 more]; ENPP1 [PMID 3741411, 6884990, 10884298, 12239217, 12543708, 15026425]; FASN [PMID 3741411, 6884990, 10884298, 11756679, 12239217, 12543708 and 2 more]; GLYCTK [PMID 3741411, 4561013, 6884990, 10884298, 12239217, 12543708 and 2 more].
ALPG catalyses a step that precedes the step catalysed by GPD2 [PMID 1924964, 2009071, 2884217, 3741411, 6884990, 7341659 and 5 more]; IDH1 [PMID 1735445, 1988962, 2355017, 3741411, 6361812, 6884990 and 5 more]; IDH2 [PMID 1735445, 1988962, 2355017, 3741411, 6361812, 6884990 and 5 more]; LEFTY1 [PMID 438652, 3741411, 6173037, 6884990, 10749848, 10884298 and 3 more]; NUDT12 [PMID 3741411, 6884990, 10884298, 12239217, 12543708, 15026425]; PYCR1 [PMID 438652, 3741411, 6173037, 6884990, 10749848, 10884298 and 3 more]; PYCR2 [PMID 438652, 3741411, 6173037, 6884990, 10749848, 10884298 and 3 more]; PYCR3 [PMID 438652, 3741411, 6173037, 6884990, 10749848, 10884298 and 3 more]; QPRT [PMID 422125, 1577759, 1964451, 2249689, 4288894, 4803836 and 2 more]; SLC25A16 [PMID 3741411, 6884990, 10884298, 12239217, 12543708, 14598172 and 1 more]; SLC27A2 [PMID 3741411, 6884990, 10884298, 11591435, 12239217, 12543708 and 5 more]; SLC27A3 [PMID 3741411, 6884990, 10884298, 12239217, 12543708, 15026425 and 4 more]; SLC27A4 [PMID 9, 2009, 3741411, 6884990, 10518211, 10884298 and 9 more]; SLC27A5 [PMID 3741411, 6884990, 10884298, 12239217, 12543708, 15026425 and 4 more]; SLC27A6 [PMID 3741411, 6884990, 10884298, 12239217, 12543708, 15026425 and 4 more]; SLC35A1 [PMID 1964451, 2249689, 9010752, 9644260, 10052592, 12759756]; SLC6A6 [PMID 3741411, 6884990, 8010975, 10884298, 12239217, 12543708 and 2 more]; SLC7A9 [PMID 3741411, 6884990, 10884298, 11076394, 11076396, 12239217 and 3 more]; SLCO1A2 [PMID 3741411, 6884990, 9007731, 9334206, 10884298, 12239217 and 3 more]; SLCO1B1 [PMID 3741411, 6884990, 9007731, 9334206, 10884298, 12239217 and 3 more]; SLCO4A1 [PMID 3741411, 6884990, 9007731, 9334206, 10884298, 12239217 and 3 more].
ALPG controls consumption of 3-methoxy-4-hydroxyphenylglycolaldehyde [PMID 17379813, 18621017]; CMP-N-acetyl-beta-neuraminate(2-) [PMID 1964451, 2249689, 10052592]; CMP-N-glycoloyl-beta-neuraminate(2-) [PMID 1964451, 2249689, 10052592]; choloyl-CoA(4-) [PMID 3741411, 6884990, 10884298, 12239217, 12543708, 15026425]; coenzyme A(4-) [PMID 3741411, 6884990, 10884298, 12239217, 12543708, 15026425]; glycerone phosphate(2-) [PMID 3042787]; taurine [PMID 3741411, 6884990, 10884298, 12239217, 12543708, 15026425]; taurocholate [PMID 3741411, 6884990, 10884298, 12239217, 12543708, 15026425]; vanillylmandelate [PMID 17379813, 18621017].
ALPG controls production of 3-methoxy-4-hydroxyphenylglycolaldehyde [PMID 17379813, 18621017]; CMP-N-acetyl-beta-neuraminate(2-) [PMID 1964451, 2249689, 10052592]; CMP-N-glycoloyl-beta-neuraminate(2-) [PMID 1964451, 2249689, 10052592]; choloyl-CoA(4-) [PMID 3741411, 6884990, 10884298, 12239217, 12543708, 15026425]; coenzyme A(4-) [PMID 3741411, 6884990, 10884298, 12239217, 12543708, 15026425]; dihydroxyacetone [PMID 3042787]; taurine [PMID 3741411, 6884990, 10884298, 12239217, 12543708, 15026425]; taurocholate [PMID 3741411, 6884990, 10884298, 12239217, 12543708, 15026425]; vanillylmandelate [PMID 17379813, 18621017].